MNXR113083: CTP:1L-myo-inositol 1-phosphate cytidylyltransferase

Reaction: CTP (MNXM1103718) + 1D-myo-inositol 3-phosphate (MNXM1364686) + H(+) (MNXM1) = diphosphate (MNXM11) + CDP-1L-myo-inositol (MNXM2648)
Mass and charge balanced.
Compounds:
- CTP (MNXM1103718; chebi:37563), C9H12N3O14P3, charge -4, SMILES NC1=NC(=O)N([C@@H]2O[C@H](COP(=O)([O-])OP(=O)([O-])OP(=O)([O-])[O-])[C@@H](O)[C@H]2O)C=C1
- 1D-myo-inositol 3-phosphate (MNXM1364686; chebi:58401), C6H11O9P, charge -2, SMILES O=P([O-])([O-])O[C@@H]1[C@@H](O)[C@H](O)[C@@H](O)[C@H](O)[C@@H]1O
- H(+) (MNXM1; mnx:PROTON), H, charge 1, SMILES [H+]
- diphosphate (MNXM11; chebi:33019), HO7P2, charge -3, SMILES [H]OP(=O)([O-])OP(=O)([O-])[O-]
- CDP-1L-myo-inositol (MNXM2648; chebi:62573), C15H23N3O16P2, charge -2, SMILES NC1=NC(=O)N([C@@H]2O[C@H](COP(=O)([O-])OP(=O)([O-])O[C@@H]3[C@@H](O)[C@H](O)[C@@H](O)[C@H](O)[C@@H]3O)[C@@H](O)[C@H]2O)C=C1
EC numbers: 2.7.7.74 (1L-myo-inositol 1-phosphate cytidylyltransferase)

The same reaction in each source database:
- KEGG R09669 (CTP:1L-myo-inositol 1-phosphate cytidylyltransferase): CTP + 1D-myo-Inositol 3-phosphate <=> Diphosphate + CDP-1L-myo-inositol
- MetaCyc RXN-11877: H+ + 1D-myo-inositol 3-monophosphate + CTP => CDP-1L-myo-inositol + diphosphate
- Rhea 30647: 1D-myo-inositol 3-phosphate + CTP + H(+) = CDP-1L-myo-inositol + diphosphate
- ModelSEED rxn16512 (CTP:1L-myo-inositol 1-phosphate cytidylyltransferase; 1L-myo-inositol 1-phosphate cytidylyltransferase; CTP:inositol-1-phosphate cytidylyltransferase (bifunctional CTP:inositol-1-phosphate cytidylyltransferase/CDP-inositol:inositol-1-phosphate transferase (IPCT/DIPPS)); IPCT (bifunctional CTP:inositol-1-phosphate cytidylyltransferase/CDP-inositol:inositol-1-phosphate transferase (IPCT/DIPPS)); L-myo-inositol-1-phosphate cytidylyltransferase; R09669): CTP + Inositol 3-phosphate = PPi + CDP-1L-myo-inositol
